KATNA1: innate immunity interactions
Curated in InnateDB. Organism: Homo sapiens.

EGR1 interacts with KATNA1 (physical association; KATNA1 dna). chromatin immunoprecipitation assay, prostate cancer cell line, PMID 19032775